Reaction: leucodopachrome (MNXM2390) = carbon monoxide(1+) (MNXM726638) + 5,6-dihydroxyindole (MNXM730705)
Not balanced or not checked.
Compounds:
- leucodopachrome (MNXM2390; chebi:231766), C9H9NO4, charge 0, SMILES O=C([O-])[C@@H]1CC2=C(C=C(O)C(O)=C2)[NH2+]1
- carbon monoxide(1+) (MNXM726638; chebi:58072), CHO, charge 1, SMILES [H]C#[O+]
- 5,6-dihydroxyindole (MNXM730705; chebi:27404), C8H7NO2, charge 0, SMILES OC1=C(O)C=C2NC=CC2=C1

The same reaction in each source database:
- ModelSEED: Leucodopachrome = CO + DHI

Names: R_R04885_c

Source identifiers: ModelSEED rxn31456
MetaNetX MNXR179809
